Pathway: pentose phosphate pathway
Organism: Takifugu rubripes (Japanese pufferfish) (Fugu rubripes)

Class: Carbohydrate degradation

Sub-pathway: D-ribulose 5-phosphate from D-glucose 6-phosphate (oxidative stage)
Step 1 of 3: Glucose-6-phosphate 1-dehydrogenase, gene g6pd, UniProt P54996, EC 1.1.1.49
  D-glucose 6-phosphate + NADP(+) => 6-phospho-D-glucono-1,5-lactone + NADPH + H(+) [RHEA:15841]
  Location: Cytoplasm, cytosol
  Function: Cytosolic glucose-6-phosphate dehydrogenase that catalyzes the first and rate-limiting step of the oxidative branch within the pentose phosphate pathway/shunt, an alternative route to glycolysis for the dissimilation of carbohydrates and a major source of reducing power and metabolic intermediates for fatty acid and nucleic acid biosynthetic processes.
  Evidence for the pathway: by similarity
